Pathway figure: Age-related Dysregulation of Inflammation and Innate Immunity: Lessons Learned from Rodent Models
Paper: Age-related Dysregulation of Inflammation and Innate Immunity: Lessons Learned from Rodent Models. Aleah L. Brubaker, et al. Aging Dis. 2011 Oct;2(5):346-360. PMC3295081, Figure 1
Automatic matches of the figure's words to Homo sapiens gene names (unchecked): TLR4, JAK1, JAK2, MYD88, SON

Caption: Macrophage iNOS signaling is imperative in generation of reactive nitrogen species to kill bacterial and viral pathogens, as well as a marker of macrophage polarization. Following stimulation of TLR4, activation of MAPK and NFκB modulate iNOS expression. With advanced aged, reports are still inconclusive regarding iNOS activation and NO production after stimulation with TLR4 ligands, like LPS. Activation of the IFN-γ pathway results in phosphorylation and translocation of STAT1a, initiating IRF-1 transcription and subsequent iNOS expression. In aging rodents, studies suggest that reduction in NO production and iNOS transcription may be due to decreases in STAT1a levels and phosphorylation.
